MNXR204905: reaction in the MetaNetX namespace

Reaction: UDP + (Gal)2-Xyl-L-Ser (protein) = UDP-alpha-D-galactose + lovastatin
Not balanced or not checked.
Compounds:
- UDP (MNXM1102128; chebi:58223), C9H11N2O12P2, charge -3, SMILES O=C1C=CN([C@@H]2O[C@H](COP(=O)([O-])OP(=O)([O-])[O-])[C@@H](O)[C@H]2O)C(=O)N1
- (Gal)2-Xyl-L-Ser (protein) (MNXM1564017; vmhM:l2xser), C21H34N2O17*2, charge 0, SMILES [*]NC(=O)[C@H](CO[C@@H]1OC[C@@H](O[C@@H]2O[C@H](CO)[C@H](O)[C@H](O[C@@H]3O[C@H](CO)[C@H](O)[C@H](O)[C@H]3O)[C@H]2O)[C@H](O)[C@H]1O)NC([*])=O
- UDP-alpha-D-galactose (MNXM1104754; chebi:66914), C15H22N2O17P2, charge -2, SMILES O=C1C=CN([C@@H]2O[C@H](COP(=O)([O-])OP(=O)([O-])O[C@H]3O[C@H](CO)[C@H](O)[C@H](O)[C@H]3O)[C@@H](O)[C@H]2O)C(=O)N1
- lovastatin (MNXM60387; chebi:40303), C24H36O5, charge 0, SMILES CC[C@H](C)C(=O)O[C@H]1C[C@@H](C)C=C2C=C[C@H](C)[C@H](CC[C@@H]3C[C@@H](O)CC(=O)O3)[C@H]21

The same reaction in each source database:
- VMH GALT2g: UDP-D-galactose(2-) + Gal-Xyl-L-Ser (protein) => h + UDP + (Gal)2-Xyl-L-Ser (protein)
